Cfap410 (MGI:MGI:1915134)
Organism: Mus musculus
Type: Gene Ontology causal activity model

Annotated activities:
- Cfap410 acts causally upstream of or within cilium assembly (occurs in kidney medulla collecting duct epithelial cell) [PMID 21289087]
- Cfap410 acts causally upstream of or within smoothened signaling pathway (occurs in osteoblast) [PMID 21289087]
- Cfap410 has no recorded molecular function [GO_REF:0000015]